# A0A0B4J1F3
Organism: Mus musculus

Ligands in cell-cell communication lists:
1. Bst2 (Bone marrow stromal antigen 2): listed by OmniPath ligrecextra; PMID 20193018, 19564354